Candidate Homo sapiens genes, from OCR of the figure and alias matching: CBS, CAT, RHD

Caption: Pathways for sulfide biogenesis and clearance. (a) H2S is synthesized from the amino acids, cysteine and homocysteine via the transsulfuration pathway enzymes, CBS and CSE and by the action of CAT, MST and thioredoxin (Trx) as described in the text. (b) Sulfide oxidation occurs in the mitochondrion. While the first reaction is catalyzed by SQR, the subsequent steps in the pathway remain to be defined. In “path 1” sulfite is shown as the acceptor of sulfane sulfur from SQR while in “path 2”, the acceptor (Ac) is not known and is an intermediate carrier of the sulfane sulfur between SQR and glutathione. The following new abbreviations are used in the figure: Ac (acceptor), GCS (γ-glutamylcysteine synthetase), GS (glutathione synthetase), Rhd (rhodanese), ST (sulfurtransferase).
Paper: H2S and its role in redox signaling,. Omer Kabil, et al. Biochim Biophys Acta. ;1844(8):1355-1366. PMC4048824, F2
Pathway figure: Pathways for sulfide biogenesis and clearance
